Target: FAS
Organism: Homo sapiens
Identifier: P25445
Protein name: Tumor necrosis factor receptor superfamily member 6

Regulation collected from pathway and interaction resources:
1. FADD (FAS-associated death domain protein) acts on FAS [CellTalkDB, Cellinker, Cui2007, DIP, DOMINO, HINT, HPRD, InnateDB, IntAct, LRdb, Lit-BM-17, MPPI, Macrophage, SPIKE, Wang; PMID 19118384, 20935634, 21713032, 26942442, 7538907, 10196099, 11464215, 11717445, 12107169, 12721308, 15383280, 15665818, 16410793, 16498403, 16762833, 17159907, 18328427, 21382479, 21625644, 21803845, 33961781, 7536190, 8967952, 9325248, 9880544, 9990010, 15993755, 25241761, 11035039, 15659383, 22864571, 26186194, 27321185, 9082980, 15725726, 16189514]
2. CASP8 (Caspase-8) acts on FAS [BioGRID, Cellinker, HINT, HPRD, InnateDB, IntAct, MPPI, SPIKE, Wang; PMID 11978827, 19118384, 10196099, 11717445, 12721308, 12887920, 17047155, 17159907, 17898872, 18328427, 20956295, 21625644, 21713032, 21803845, 26942442, 33961781, 9208847, 11101867, 15993755, 22421964, 16498403, 17145710]
3. FASLG (Tumor necrosis factor ligand superfamily member 6) activates (majority of sources) or inhibits FAS [BioGRID, CA1, CellCall, CellChatDB, CellPhoneDB, CellTalkDB, Cui2007, DLRP, Fantom5, Guide2Pharma, HINT, HPMR, HPRD, ICELLNET, IntAct, KEGG, KEGG-MEDICUS, Kirouac2010, Lit-BM-17, Macrophage, Ramilowski2015, SIGNOR, SPIKE, STRING, UniProt, Wang, connectomeDB2020, iTALK, scConnect; PMID 9126929, 9228058, 1375228, 1713127, 7505205, 12887920, 21803845, 24025841, 11239407, 25241761, 12753742, 15659383, 15725726, 8521815, 9039262, 14965271, 17145710]
4. DAXX (Death domain-associated protein 6) inhibits FAS [BioGRID, Cui2007, HINT, HPRD, IntAct, Lit-BM-17, Macrophage, SIGNOR, Wang; PMID 11773067, 14637155, 11003656, 11193028, 11483955, 11495919, 9215629, 9990010, 25241761, 15725726, 9743501]
5. FAS (Tumor necrosis factor receptor superfamily member 6) activates FAS [BioGRID, DIP, HINT, HPRD, IntAct, Lit-BM-17, SIGNOR; PMID 7538908, 19118384, 21382479, 26853147, 34917906, 7536190, 8940097, 14585074, 19305384]
6. PTPN13 (Tyrosine-protein phosphatase non-receptor type 13) inhibits FAS [Cui2007, HINT, HPRD, InnateDB, PDZBase, SPIKE, Wang; PMID 10918185, 12724420, 18195016, 7536343, 9079683, 9835052, 15725726]
7. RIPK1 (Receptor-interacting serine/threonine-protein kinase 1) activates FAS [DIP, HINT, HPRD, PhosphoPoint, SIGNOR, SPIKE, Wang; PMID 7538908, 9740801, 18545270, 17145710]
8. CALM1 (Calmodulin-1) acts on FAS [CellTalkDB, Fantom5, HPRD, SPIKE, iTALK; PMID 23760276, 14594800, 17145710]
9. FYN (Tyrosine-protein kinase Fyn) acts on FAS [HPRD, PhosphoPoint, SPIKE; PMID 8626376, 16713569, 17159908]
10. LCK (Tyrosine-protein kinase Lck) acts on FAS [HINT, HPRD, PhosphoPoint, SPIKE; PMID 20696918, 8864141, 16189514]
11. MAPK8 (Mitogen-activated protein kinase 8) acts on FAS [Kinexus, Lit-BM-17; PMID 7890696, 15659383, 25241761]
12. BTK (Tyrosine-protein kinase BTK) inhibits FAS [Cui2007, HPRD, InnateDB, PhosphoPoint, Wang; PMID 9751072, 9880544]
13. MET (Hepatocyte growth factor receptor) inhibits FAS [Cellinker, Cui2007, HPRD, PhosphoPoint, Wang; PMID 28536399, 15911745]
14. AKT1 (RAC-alpha serine/threonine-protein kinase) acts on FAS [Kinexus; PMID 12861023]
15. BCR (Breakpoint cluster region protein) acts on FAS [Kinexus; PMID 9360956]
16. CASP2 (Caspase-2) activates FAS [AlzPathway, Wang; PMID 14555243]
17. CSNK1A1 (Casein kinase I isoform alpha) acts on FAS [Kinexus; PMID 9360956]
18. EGFR (Epidermal growth factor receptor) acts on FAS [HPRD, PhosphoPoint; PMID 12586732]
19. HIPK3 (Homeodomain-interacting protein kinase 3) acts on FAS [HPRD, PhosphoPoint; PMID 11034606]
20. MAPKAPK2 (MAP kinase-activated protein kinase 2) acts on FAS [Kinexus; PMID 12861023]
21. NOL3 (Nucleolar protein 3) inhibits FAS [SPIKE; PMID 15383280]
22. PRKACA (cAMP-dependent protein kinase catalytic subunit alpha) acts on FAS [Kinexus; PMID 12861023]
23. PRKCA (Protein kinase C alpha type) acts on FAS [HPRD, PhosphoPoint; PMID 12586732]
24. PRKCD (Protein kinase C delta type) acts on FAS [Kinexus; PMID 12861023]
25. STAT1 (Signal transducer and activator of transcription 1-alpha/beta) activates FAS [SPIKE; PMID 17992189]
26. TNF (Tumor necrosis factor) acts on FAS [CellTalkDB, Kirouac2010; PMID 32103204]
27. TNFSF13 (Tumor necrosis factor ligand superfamily member 13) acts on FAS [CellTalkDB, Cellinker, Fantom5, HPRD, Ramilowski2015, connectomeDB2020, iTALK; PMID 10706119]
28. TP53 (Cellular tumor antigen p53) activates FAS [Cui2007, SPIKE, Wang; PMID 9841917]
29. TP63 (Tumor protein 63) activates FAS [SPIKE, Wang; PMID 15944736]
30. TP73 (Tumor protein p73) activates FAS [SPIKE, Wang; PMID 19788416]
31. YY1 (Transcriptional repressor protein YY1) inhibits FAS [SPIKE; PMID 18495079]
32. Signalling regulators without a cited paper, each inhibits FAS: ADIPOQ, BIRC2, BIRC3, CYCS, EPHB2, FCMR, HSPB1, MAP2K7, NBN, RIPK2, S100B [Wang]
33. Signalling regulators without a cited paper, each activates FAS: CD40, IFNB1, IFNG, MMP7, NMI, STAT5A, STAT5B [Wang]; FOXO4 [Cui2007, Wang]; NFKB1 [KEGG]; TNFSF10 [KEGG-MEDICUS]
34. Signalling regulators without a cited paper, each acts on FAS: TRIM24 [PhosphoPoint]
35. NFKB1 complex induces transcription of FAS [ExTRI, NTNU.Curated, TRRUST; PMID 10022897, 10671224, 10871852, 11059688, 11290773, 11473033, 11568974, 12813034, 14693245, 15601669, 15619676, 16317104, 16784892, 16940415, 17786316, 19628709, 21359529, 22669972, 22888145, 23604035, 7528667, 9733827]
36. NFKB1+NFKB2 complex induces transcription of FAS [ExTRI, NTNU.Curated, TRRUST; PMID 10022897, 10671224, 10871852, 11059688, 11290773, 11473033, 11568974, 12813034, 14693245, 15601669, 15619676, 16317104, 16784892, 16940415, 17786316, 19628709, 21359529, 22669972, 22888145, 23604035, 7528667, 9733827]
37. NFKB1+REL complex induces transcription of FAS [ExTRI, NTNU.Curated, TRRUST; PMID 10022897, 10671224, 10871852, 11059688, 11290773, 11473033, 11568974, 12813034, 14693245, 15601669, 15619676, 16317104, 16784892, 16940415, 17786316, 19628709, 21359529, 22669972, 22888145, 23604035, 7528667, 9733827]
38. NFKB1+RELA complex induces transcription of FAS [ExTRI, NTNU.Curated, TRRUST; PMID 10022897, 10671224, 10871852, 11059688, 11290773, 11473033, 11568974, 12813034, 14693245, 15601669, 15619676, 16317104, 16784892, 16940415, 17786316, 19628709, 21359529, 22669972, 22888145, 23604035, 7528667, 9733827]
39. NFKB1+RELB complex induces transcription of FAS [ExTRI, NTNU.Curated, TRRUST; PMID 10022897, 10671224, 10871852, 11059688, 11290773, 11473033, 11568974, 12813034, 14693245, 15601669, 15619676, 16317104, 16784892, 16940415, 17786316, 19628709, 21359529, 22669972, 22888145, 23604035, 7528667, 9733827]
40. NFKB2 complex induces transcription of FAS [ExTRI, NTNU.Curated, TRRUST; PMID 10022897, 10671224, 10871852, 11059688, 11290773, 11473033, 11568974, 12813034, 14693245, 15601669, 15619676, 16317104, 16784892, 16940415, 17786316, 19628709, 21359529, 22669972, 22888145, 23604035, 7528667, 9733827]
41. NFKB2+REL complex induces transcription of FAS [ExTRI, NTNU.Curated, TRRUST; PMID 10022897, 10671224, 10871852, 11059688, 11290773, 11473033, 11568974, 12813034, 14693245, 15601669, 15619676, 16317104, 16784892, 16940415, 17786316, 19628709, 21359529, 22669972, 22888145, 23604035, 7528667, 9733827]
42. NFKB2+RELA complex induces transcription of FAS [ExTRI, NTNU.Curated, TRRUST; PMID 10022897, 10671224, 10871852, 11059688, 11290773, 11473033, 11568974, 12813034, 14693245, 15601669, 15619676, 16317104, 16784892, 16940415, 17786316, 19628709, 21359529, 22669972, 22888145, 23604035, 7528667, 9733827]
43. NFKB2+RELB complex induces transcription of FAS [ExTRI, NTNU.Curated, TRRUST; PMID 10022897, 10671224, 10871852, 11059688, 11290773, 11473033, 11568974, 12813034, 14693245, 15601669, 15619676, 16317104, 16784892, 16940415, 17786316, 19628709, 21359529, 22669972, 22888145, 23604035, 7528667, 9733827]
44. REL complex induces transcription of FAS [ExTRI, NTNU.Curated, TRRUST; PMID 10022897, 10671224, 10871852, 11059688, 11290773, 11473033, 11568974, 12813034, 14693245, 15601669, 15619676, 16317104, 16784892, 16940415, 17786316, 19628709, 21359529, 22669972, 22888145, 23604035, 7528667, 9733827]
45. RELA complex induces transcription of FAS [ExTRI, NTNU.Curated, TRRUST; PMID 10022897, 10671224, 10871852, 11059688, 11290773, 11473033, 11568974, 12813034, 14693245, 15601669, 15619676, 16317104, 16784892, 16940415, 17786316, 19628709, 21359529, 22669972, 22888145, 23604035, 7528667, 9733827]
46. RELA+RELB complex induces transcription of FAS [ExTRI, NTNU.Curated, TRRUST; PMID 10022897, 10671224, 10871852, 11059688, 11290773, 11473033, 11568974, 12813034, 14693245, 15601669, 15619676, 16317104, 16784892, 16940415, 17786316, 19628709, 21359529, 22669972, 22888145, 23604035, 7528667, 9733827]
47. RELB complex induces transcription of FAS [ExTRI, NTNU.Curated, TRRUST; PMID 10022897, 10671224, 10871852, 11059688, 11290773, 11473033, 11568974, 12813034, 14693245, 15601669, 15619676, 16317104, 16784892, 16940415, 17786316, 19628709, 21359529, 22669972, 22888145, 23604035, 7528667, 9733827]
48. REL+RELA complex induces transcription of FAS [ExTRI, NTNU.Curated, TRRUST; PMID 10022897, 10671224, 10871852, 11059688, 11290773, 11473033, 11568974, 12813034, 14693245, 15601669, 15619676, 16317104, 16784892, 16940415, 17786316, 19628709, 21359529, 22669972, 22888145, 23604035, 7528667, 9733827]
49. REL+RELB complex induces transcription of FAS [ExTRI, NTNU.Curated, TRRUST; PMID 10022897, 10671224, 10871852, 11059688, 11290773, 11473033, 11568974, 12813034, 14693245, 15601669, 15619676, 16317104, 16784892, 16940415, 17786316, 19628709, 21359529, 22669972, 22888145, 23604035, 7528667, 9733827]
50. TP53 (Cellular tumor antigen p53) induces transcription of FAS [DoRothEA-A, DoRothEA-reviews, ExTRI, HOCOMOCO, JASPAR, KEGG, KEGG-MEDICUS, NTNU.Curated, ORegAnno, PAZAR, RegNetwork, SIGNOR, TFactS, TRED, TRRUST, DoRothEA confidence A; PMID 10101800, 11103825, 11313989, 12447615, 12788915, 12944915, 12963547, 14719118, 15580300, 16317104, 16322229, 16557594, 16951143, 19615968, 20797428, 7539102, 9841917]
51. RELA (Transcription factor p65) activates (majority of sources) or inhibits FAS [ExTRI, NTNU.Curated, TRRUST, DoRothEA confidence D; PMID 10022897, 10871852, 11290773, 11473033, 16317104, 16784892, 19628709, 22669972, 23604035, 9733827]
52. FOSB+JUN complex induces transcription of FAS [ExTRI, NTNU.Curated, TRRUST; PMID 10575005, 10903433, 11733515, 12963547, 15160330, 16646028, 19670268, 22888145, 9881666]
53. FOSB+JUNB complex induces transcription of FAS [ExTRI, NTNU.Curated, TRRUST; PMID 10575005, 10903433, 11733515, 12963547, 15160330, 16646028, 19670268, 22888145, 9881666]
54. FOSB+JUND complex induces transcription of FAS [ExTRI, NTNU.Curated, TRRUST; PMID 10575005, 10903433, 11733515, 12963547, 15160330, 16646028, 19670268, 22888145, 9881666]
55. FOSL1+JUN complex induces transcription of FAS [ExTRI, NTNU.Curated, TRRUST; PMID 10575005, 10903433, 11733515, 12963547, 15160330, 16646028, 19670268, 22888145, 9881666]
56. FOSL1+JUNB complex induces transcription of FAS [ExTRI, NTNU.Curated, TRRUST; PMID 10575005, 10903433, 11733515, 12963547, 15160330, 16646028, 19670268, 22888145, 9881666]
57. FOSL1+JUND complex induces transcription of FAS [ExTRI, NTNU.Curated, TRRUST; PMID 10575005, 10903433, 11733515, 12963547, 15160330, 16646028, 19670268, 22888145, 9881666]
58. FOSL2+JUN complex induces transcription of FAS [ExTRI, NTNU.Curated, TRRUST; PMID 10575005, 10903433, 11733515, 12963547, 15160330, 16646028, 19670268, 22888145, 9881666]
59. FOSL2+JUNB complex induces transcription of FAS [ExTRI, NTNU.Curated, TRRUST; PMID 10575005, 10903433, 11733515, 12963547, 15160330, 16646028, 19670268, 22888145, 9881666]
60. FOSL2+JUND complex induces transcription of FAS [ExTRI, NTNU.Curated, TRRUST; PMID 10575005, 10903433, 11733515, 12963547, 15160330, 16646028, 19670268, 22888145, 9881666]
61. FOS+JUN complex induces transcription of FAS [ExTRI, NTNU.Curated, TRRUST; PMID 10575005, 10903433, 11733515, 12963547, 15160330, 16646028, 19670268, 22888145, 9881666]
62. FOS+JUNB complex induces transcription of FAS [ExTRI, NTNU.Curated, TRRUST; PMID 10575005, 10903433, 11733515, 12963547, 15160330, 16646028, 19670268, 22888145, 9881666]
63. FOS+JUND complex induces transcription of FAS [ExTRI, NTNU.Curated, TRRUST; PMID 10575005, 10903433, 11733515, 12963547, 15160330, 16646028, 19670268, 22888145, 9881666]
64. JUN complex induces transcription of FAS [ExTRI, NTNU.Curated, TRRUST; PMID 10575005, 10903433, 11733515, 12963547, 15160330, 16646028, 19670268, 22888145, 9881666]
65. JUNB complex induces transcription of FAS [ExTRI, NTNU.Curated, TRRUST; PMID 10575005, 10903433, 11733515, 12963547, 15160330, 16646028, 19670268, 22888145, 9881666]
66. JUNB+JUND complex induces transcription of FAS [ExTRI, NTNU.Curated, TRRUST; PMID 10575005, 10903433, 11733515, 12963547, 15160330, 16646028, 19670268, 22888145, 9881666]
67. JUND complex induces transcription of FAS [ExTRI, NTNU.Curated, TRRUST; PMID 10575005, 10903433, 11733515, 12963547, 15160330, 16646028, 19670268, 22888145, 9881666]
68. JUN+JUNB complex induces transcription of FAS [ExTRI, NTNU.Curated, TRRUST; PMID 10575005, 10903433, 11733515, 12963547, 15160330, 16646028, 19670268, 22888145, 9881666]
69. JUN+JUND complex induces transcription of FAS [ExTRI, NTNU.Curated, TRRUST; PMID 10575005, 10903433, 11733515, 12963547, 15160330, 16646028, 19670268, 22888145, 9881666]
70. NFKB1 (Nuclear factor NF-kappa-B p105 subunit) activates (majority of sources) or inhibits FAS [ExTRI, KEGG, NTNU.Curated, RegNetwork, TRED, TRRUST, DoRothEA confidence A; PMID 10022897, 10871852, 11473033, 16317104, 16784892, 19628709, 7528667, 9733827]
71. ATF2 (Cyclic AMP-dependent transcription factor ATF-2) induces transcription of FAS [GEREDB, TRRUST, DoRothEA confidence D; PMID 15833826, 19670268, 19720122, 19944115, 20580678]
72. EGR1 (Early growth response protein 1) represses transcription of FAS [ExTRI, GEREDB, NTNU.Curated, RegNetwork, SIGNOR, TFactS, TRED, TRRUST, DoRothEA confidence A; PMID 10508276, 12556466, 14751836, 15155664, 9300687]
73. SP1 (Transcription factor Sp1) induces transcription of FAS [ExTRI, NTNU.Curated, RegNetwork, TFactS, TRED, TRRD, TRRUST, DoRothEA confidence A; PMID 10022897, 10871852, 22084312, 9261184, 9300785]
74. STAT1 (Signal transducer and activator of transcription 1-alpha/beta) induces transcription of FAS [ExTRI, GEREDB, NTNU.Curated, PAZAR, TRRUST, DoRothEA confidence A; PMID 11309387, 14602726, 16317104, 19262492, 22805310]
75. JUN (Transcription factor Jun) induces transcription of FAS [ExTRI, JASPAR, KEGG, NTNU.Curated, RegNetwork, TRED, TRRUST, DoRothEA confidence A; PMID 10903433, 11733515, 12963547, 19670268]
76. SREBF1 (Sterol regulatory element-binding protein 1) induces transcription of FAS [KEGG, TRRUST, DoRothEA confidence D; PMID 12531699, 18420801, 20173757, 9300785]
77. TP73 (Tumor protein p73) induces transcription of FAS [ExTRI, GEREDB, NTNU.Curated; PMID 15805279, 16741250, 18343378, 19615968]
78. YY1 (Transcriptional repressor protein YY1) represses transcription of FAS [ExTRI, NTNU.Curated, TFactS, TRRUST, DoRothEA confidence A; PMID 11418634, 16143308, 16784892, 17530016]
79. MLXIPL (Carbohydrate-responsive element-binding protein) induces transcription of FAS [GEREDB, SIGNOR; PMID 15496471, 16800817, 20416398]
80. NR3C1 (Glucocorticoid receptor) induces transcription of FAS [ExTRI, GEREDB, NTNU.Curated; PMID 15289452, 15590983, 15802531]
81. STAT3 (Signal transducer and activator of transcription 3) inhibits (majority of sources) or activates FAS [GEREDB, RegNetwork, TRED, TRRUST, DoRothEA confidence A; PMID 15223310, 16651438, 22313388]
82. CEBPB (CCAAT/enhancer-binding protein beta) induces transcription of FAS [ExTRI, NTNU.Curated; PMID 11473033, 7543095]
83. CEBPG (CCAAT/enhancer-binding protein gamma) induces transcription of FAS [ExTRI, NTNU.Curated; PMID 11473033, 8567694]
84. TFAP2A (Transcription factor AP-2-alpha) induces transcription of FAS [ExTRI, NTNU.Curated, RegNetwork, TRED, TRRUST, DoRothEA confidence A; PMID 11310795, 7528667]
85. ATM (Serine-protein kinase ATM) induces transcription of FAS [TRRUST; PMID 19502594]
86. BHLHE40 (Class E basic helix-loop-helix protein 40) induces transcription of FAS [ExTRI, NTNU.Curated; PMID 15223310]
87. CEBPZ (CCAAT/enhancer-binding protein zeta) induces transcription of FAS [NTNU.Curated; PMID 11530940]
88. DDIT3 (DNA damage-inducible transcript 3 protein) induces transcription of FAS [ExTRI, NTNU.Curated; PMID 22653339]
89. DDIT3 (DDIT3 upstream open reading frame protein) induces transcription of FAS [ExTRI, NTNU.Curated; PMID 22653339]
90. DNMT1 (DNA (cytosine-5)-methyltransferase 1) induces transcription of FAS [ExTRI, NTNU.Curated; PMID 17960246]
91. ESR1 (Estrogen receptor) induces transcription of FAS [ExTRI, NTNU.Curated; PMID 22888145]
92. ETS1 (Protein C-ets-1) induces transcription of FAS [ARACNe-GTEx, PAZAR, TFactS, DoRothEA confidence A; PMID 11970950]
93. FOS (Protein c-Fos) induces transcription of FAS [KEGG, PAZAR, RegNetwork, TRED, TRRUST, DoRothEA confidence A; PMID 10903433]
94. FOXP3 (Forkhead box protein P3) regulates transcription of FAS [HTRIdb; PMID 20554955]
95. GLI1 (Transcription activator GLI1) represses transcription of FAS [TRRUST, DoRothEA confidence D; PMID 21135115]
96. GLI2 (Transcription activator GLI2) represses transcription of FAS [ARACNe-GTEx, TRRUST, DoRothEA confidence A; PMID 21135115]
97. HDGF (Hepatoma-derived growth factor) induces transcription of FAS [ExTRI, NTNU.Curated, TRRUST; PMID 19710540]
98. HSF1 (Heat shock factor protein 1) induces transcription of FAS [ExTRI, GEREDB, NTNU.Curated; PMID 20396959]
99. ID2 (DNA-binding protein inhibitor ID-2) represses transcription of FAS [ExTRI, NTNU.Curated; PMID 10585876]
100. ID3 (DNA-binding protein inhibitor ID-3) represses transcription of FAS [ExTRI, NTNU.Curated; PMID 10585876]
101. IRF8 (Interferon regulatory factor 8) induces transcription of FAS [ExTRI, GEREDB, NTNU.Curated; PMID 17878376]
102. NFKB2 (Nuclear factor NF-kappa-B p100 subunit) represses transcription of FAS [ExTRI, NTNU.Curated; PMID 22669972]
103. NFKBIA (NF-kappa-B inhibitor alpha) represses transcription of FAS [TRRUST; PMID 9733827]
104. NFYA (Nuclear transcription factor Y subunit alpha) induces transcription of FAS [TRRUST, DoRothEA confidence D; PMID 9261184]
105. NFYB (Nuclear transcription factor Y subunit beta) induces transcription of FAS [TRRUST, DoRothEA confidence D; PMID 9261184]
106. NFYC (Nuclear transcription factor Y subunit gamma) induces transcription of FAS [TRRUST, DoRothEA confidence D; PMID 9261184]
107. PURA (Transcriptional activator protein Pur-alpha) represses transcription of FAS [GEREDB, TRRUST, DoRothEA confidence D; PMID 10903433]
108. SP3 (Transcription factor Sp3) induces transcription of FAS [ExTRI, NTNU.Curated, TFactS; PMID 9639581]
109. SREBF2 (Sterol regulatory element-binding protein 2) induces transcription of FAS [TRRUST, DoRothEA confidence D; PMID 9300785]
110. TP63 (Tumor protein 63) induces transcription of FAS [ExTRI, NTNU.Curated; PMID 19615968]
111. YBX1 (Y-box-binding protein 1) represses transcription of FAS [ExTRI, NTNU.Curated, TRRUST, DoRothEA confidence D; PMID 10903433]
112. Transcription factors without a cited paper, each regulates transcription of FAS: CEBPA [PAZAR, RegNetwork, TRED, DoRothEA confidence A]
113. hsa-miR-196b-5p targets the mRNA of FAS [miRTarBase, ncRDeathDB; PMID 22353710, 25605245, 32963220]
114. hsa-let-7a targets the mRNA of FAS [miRDeathDB, ncRDeathDB; PMID 21228813, 21530489]
115. hsa-let-7a-3p targets the mRNA of FAS [miRDeathDB, ncRDeathDB; PMID 21228813, 21530489]
116. hsa-miR-106a targets the mRNA of FAS [miRTarBase; PMID 22431000, 27142596]
117. hsa-miR-146;hsa-miR-146a targets the mRNA of FAS [miRTarBase; PMID 20656888, 23645835]
118. hsa-miR-23a-3p targets the mRNA of FAS [miRTarBase, ncRDeathDB; PMID 23804233, 25753120]
119. hsa-let-7a-2* targets the mRNA of FAS [ncRDeathDB; PMID 21530489]
120. hsa-let-7b* targets the mRNA of FAS [ncRDeathDB; PMID 21530489]
121. hsa-let-7b-5p targets the mRNA of FAS [ncRDeathDB; PMID 21530489]
122. hsa-let-7c-3p targets the mRNA of FAS [ncRDeathDB; PMID 21530489]
123. hsa-let-7c-5p targets the mRNA of FAS [ncRDeathDB; PMID 21530489]
124. hsa-let-7d targets the mRNA of FAS [ncRDeathDB; PMID 21530489]
125. hsa-let-7d-3p targets the mRNA of FAS [ncRDeathDB; PMID 21530489]
126. hsa-let-7e* targets the mRNA of FAS [ncRDeathDB; PMID 21530489]
127. hsa-let-7e-5p targets the mRNA of FAS [ncRDeathDB; PMID 21530489]
128. hsa-let-7f-1* targets the mRNA of FAS [ncRDeathDB; PMID 21530489]
129. hsa-let-7g targets the mRNA of FAS [ncRDeathDB; PMID 21530489]
130. hsa-let-7g* targets the mRNA of FAS [ncRDeathDB; PMID 21530489]
131. hsa-let-7i targets the mRNA of FAS [ncRDeathDB; PMID 21530489]
132. hsa-let-7i* targets the mRNA of FAS [ncRDeathDB; PMID 21530489]
133. hsa-miR-133b targets the mRNA of FAS [miRTarBase; PMID 26919791]
134. hsa-miR-145 targets the mRNA of FAS [ncRDeathDB; PMID 25333257]
135. hsa-miR-145-3p targets the mRNA of FAS [ncRDeathDB; PMID 25333257]
136. hsa-miR-181a-2-3p targets the mRNA of FAS [ncRDeathDB; PMID 25449696]
137. hsa-miR-181a-5p targets the mRNA of FAS [ncRDeathDB; PMID 25449696]
138. hsa-miR-18b-3p targets the mRNA of FAS [ncRDeathDB; PMID 25753120]
139. hsa-miR-18b-5p targets the mRNA of FAS [ncRDeathDB; PMID 25753120]
140. hsa-miR-200c targets the mRNA of FAS [ncRDeathDB; PMID 25366259]
141. hsa-miR-200c-5p targets the mRNA of FAS [ncRDeathDB; PMID 25366259]
142. hsa-miR-20;hsa-miR-20a targets the mRNA of FAS [ncRDeathDB; PMID 22186140]
143. hsa-miR-20a-3p targets the mRNA of FAS [ncRDeathDB; PMID 22186140]
144. hsa-miR-21 targets the mRNA of FAS [miRecords; PMID 17991735]
145. hsa-miR-213;hsa-miR-181a* targets the mRNA of FAS [ncRDeathDB; PMID 25449696]
146. hsa-miR-23a* targets the mRNA of FAS [ncRDeathDB; PMID 25753120]
147. hsa-miR-98 targets the mRNA of FAS [miRDeathDB; PMID 21228813]
148. Small molecules without a cited paper, each acts on FAS: 30323, 3385, 444795 [CancerDrugsDB]
149. PANDA acts on FAS [ncRDeathDB; PMID 21642992]
150. Binding partners, no direction known: CASP10 [SPIKE, Wang; PMID 17145710]; CFLAR [InnateDB, Wang; PMID 15993755]; CRMP1 [HPRD, SPIKE; PMID 16169070]; DFFA [Cui2007, Wang]; EEF1A1 [HPRD, SPIKE; PMID 16169070]; ERG28 [HPRD, SPIKE; PMID 16169070]; EZR [Cui2007, HPRD, Wang; PMID 14676203, 17159908]; FAF1 [BioGRID, Cui2007, HINT, HPRD, Lit-BM-17, Macrophage, Wang; PMID 12372427, 8524870, 10462485, 9740801, 12702723]; FAIM2 [Cui2007, HPRD, SPIKE; PMID 10535980, 16189514]; FANCF [Cui2007, Wang]; LRIF1 [HPRD, SPIKE; PMID 16169070]; PDCD6 [Cui2007, HPRD, Lit-BM-17, SPIKE; PMID 11606059, 16189514]; RAP1A [BioGRID, HPRD, InnateDB, Lit-BM-17; PMID 15207703, 25241761]; SUMO1 [HINT, HPRD, Lit-BM-17, SPIKE; PMID 11112409, 8906799, 16189514]; UBE2I [BioGRID, HINT, HPRD, Lit-BM-17, SPIKE; PMID 9257699, 8940097, 16713569]

Intercellular roles and location: adhesion, cell adhesion, cell surface, extracellular, intracellular, ligand, plasma membrane, plasma membrane transmembrane, receptor, secreted, transmembrane
SIGNOR pathways: COVID-19 Causal Network; Death Receptor Signaling; Mitochondrial Control of Apoptosis; NF-KB Canonical; SARS-COV APOPTOSIS